Meta-network illustrating synergistic interventions and resistance mechanisms to PI3K inhibitors
A network modeling approach to elucidate drug resistance mechanisms and predict combinatorial drug treatments in breast cancer. Jorge Gómez Tejeda Zañudo, et al. Cancer Converg. 2017;1(1):5. PMC5876695, F6

Meta-network illustrating synergistic interventions and resistance mechanisms to PI3K inhibitors. The colored rectangles correspond to the pathways introduced in Fig. , and the edges between them represent aggregated regulatory relationships between pathways. In these relationships, and also when referring to a pathway as active or inactive, we focus on the index (named) member of the pathway. Thus, when saying that the mTORC1 pathway is active we mean that mTORC1, EIF4F and S6K are active, TSC and PRAS40 are inactive. Thick continuous lines indicate active pathways/interactions, thick and dashed lines represent partially active pathways/interactions, thin and dashed lines mean inactive pathways/interactions. For the node names indicated inside the colored rectangles, blue indicates inhibition/inactivity and red indicates increased activity. a Signaling pathway activity in response to PI3K inhibition. ER signaling is still active (partly due to the release of its inhibition by AKT), while the apoptosis and proliferation pathways are partially active. Inhibition of the nodes indicated in blue font or constitutive activity of Rb is predicted to have a synergistic effect with PI3K inhibition. b Resistance mechanisms to PI3K inhibitors. Sustained activity of the nodes indicated with red font inside each pathway can (at least partially) restore the pathway’s activation and obstruct the effectiveness of PI3K inhibition. Sustained inactivity of the nodes indicated with blue font can have a similar effect. For simplicity, the HER2/HER3 resistance mechanism is not included in a separate RTK module but as part of the pathways activated by HER2/HER3, namely MAPK and PI3K

Candidate Homo sapiens genes, from OCR of the figure and alias matching: MYC, PBX1, FOXA1, KMT2D, SGK1, FOXO3, CDK2, BCL2, BAD
